3-oxoadipate:NADP+ oxidoreductase
KEGG reaction R02989

## Equation
3-Oxoadipate + NADP+ <=> 2-Maleylacetate + NADPH + H+

## Compounds
NADPH (C00005, C21H30N7O17P3)
NADP+ (C00006, C21H29N7O17P3)
H+ (C00080, H)
3-Oxoadipate (C00846, C6H8O5)
2-Maleylacetate (C02222, C6H6O5)

## Substrate-product pairs
NADPH / NADP+ (RC00001)
3-Oxoadipate / 2-Maleylacetate (RC00107)

## Pathways
Benzoate degradation (map00362)
Metabolic pathways (map01100)
Microbial metabolism in diverse environments (map01120)

## Enzymes
maleylacetate reductase (EC 1.3.1.32)

## Orthologs
maleylacetate reductase (K00217)

## Comment
NAD+ (see R02988)

## Cross-references
RHEA: 16988
